Organism: Mycobacterium tuberculosis (strain CDC 1551 / Oshkosh)

Member: L-gulono-1,4-lactone dehydrogenase, gene MT1821, UniProt P9WIT2, EC 1.1.2.-
  L-gulono-1,4-lactone + 2 Fe(III)-[cytochrome c] = L-ascorbate + 2 Fe(II)-[cytochrome c] + 3 H(+) [RHEA:47248]
  Cofactors: a divalent metal cation

Pathway: L-ascorbate biosynthesis (cofactor biosynthesis) in Mycobacterium tuberculosis (strain CDC 1551 / Oshkosh).
